BioModels BIOMD0000000917: Phillips2007_AscendingArousalSystem_SleepWakeDynamics

Organism: Homo sapiens
Publication: PMID 17440218
Annotated as: GO:0022410, NCIT:C99553

This a model from the article:
A quantitative model of sleep-wake dynamics based on the physiology of the brainstem ascending arousal system.
Phillips AJ, Robinson PA. J Biol Rhythms 2007 Apr;22(2):167-79 17440218 ,
Abstract:
A quantitative, physiology-based model of the ascending arousal system is developed, using continuum neuronal population modeling, which involves averaging properties such as firing rates across neurons in each population. The model includes the ventrolateral preoptic area (VLPO), where circadian and homeostatic drives enter the system, the monoaminergic and cholinergic nuclei of the ascending arousal system, and their interconnections. The human sleep-wake cycle is governed by the activities of these nuclei, which modulate the behavioral state of the brain via diffuse neuromodulatory projections. The model parameters are not free since they correspond to physiological observables. Approximate parameter bounds are obtained by requiring consistency with physiological and behavioral measures, and the model replicates the human sleep-wake cycle, with physiologically reasonable voltages and firing rates. Mutual inhibition between the wake-promoting monoaminergic group and sleep-promoting VLPO causes ;;flip-flop'' behavior, with most time spent in 2 stable steady states corresponding to wake and sleep, with transitions between them on a timescale of a few minutes. The model predicts hysteresis in the sleep-wake cycle, with a region of bistability of the wake and sleep states. Reducing the monoaminergic-VLPO mutual inhibition results in a smaller hysteresis loop. This makes the model more prone to wake-sleep transitions in both directions and makes the states less distinguishable, as in narcolepsy. The model behavior is robust across the constrained parameter ranges, but with sufficient flexibility to describe a wide range of observed phenomena.
This model was taken from the CellML repository and automatically converted to SBML.
The original model was: Phillips AJ, Robinson PA. (2007) - version=1.0
The original CellML model was created by:
Catherine Lloyd
The University of Auckland

Compartments: COMpartment (size 1)

Species
- Monoaminergic (MA) voltage: symbol Monoaminergic__MA__voltage; initial 1; NCIT:C70813; NCIT:C73238; NCIT:C62025; NCIT:C43382; NCIT:C2321
- Ventrolateral preopticarea (VLPO) voltage: symbol Ventrolateral_preopticarea__VLPO__voltage; initial -10; NCIT:C43382; NCIT:C70813
- Somnogen level H: symbol Somnogen_level_H; initial 10; NCIT:C207

Reactions
1. Reaction for Monoaminergic (MA) voltage: (nothing) => Monoaminergic (MA) voltage
   rate = COMpartment * Rate_Law_for_R_Vm(v_maQao, v_mv, Qv, Monoaminergic__MA__voltage, tau_m)
   NCIT:C2321, NCIT:C62025, NCIT:C73238
2. Reaction for Ventrolateral preopticarea (VLPO) voltage: (nothing) => Ventrolateral preopticarea (VLPO) voltage
   rate = COMpartment * Rate_Law_for_R_Vv(v_vm, Qm, D, Ventrolateral_preopticarea__VLPO__voltage, tau_v)
3. Reaction for homeostatic sleep: (nothing) => Somnogen level H
   rate = COMpartment * Rate_Law_for_R_H(mu, Qm, Somnogen_level_H, chi)
   NCIT:C207

Rules and equations
- Qv = Qmax / (1 + exp((-(Ventrolateral_preopticarea__VLPO__voltage - theta)) / sigma))
- Va = Vao
- Qa = Qmax / (1 + exp((-(Va - theta)) / sigma))
- Qm = Qmax / (1 + exp((-(Monoaminergic__MA__voltage - theta)) / sigma))
- omega = 2 * pi / 24
- C = c0 + cos(omega * time)
- D = v_vc * C + v_vh * Somnogen_level_H

Functions
- Rate_Law_for_R_Vm(v_maQao, v_mv, Qv, Vm, tau_m) = (v_maQao + v_mv * Qv - Vm) / (tau_m / 3600)
- Rate_Law_for_R_Vv(v_vm, Qm, D, Vv, tau_v) = (v_vm * Qm + D - Vv) / (tau_v / 3600)
- Rate_Law_for_R_H(mu, Qm, H, chi) = (mu * Qm - H) / chi

Parameters
tau_v = 10; v_vm = -1.9; Vao = 1; tau_m = 10; v_mv = -1.9; v_maQao = 1; chi = 10.8; mu = 3.6; c0 = 1; v_vc = -6.3; v_vh = 0.19; Qmax = 100
theta = 10; sigma = 3